2-((2-(dimethylamino)ethyl)thio)-3-phenylquinoline
Homo sapiens, Comparative Toxicogenomics Database, MeSH C054363

2-((2-(dimethylamino)ethyl)thio)-3-phenylquinoline binds to protein:
- HTR7 (PMID 20827463)

Interactions in context:
- 2-((2-(dimethylamino)ethyl)thio)-3-phenylquinoline inhibits the reaction [Risperidone binds to and results in decreased activity of HTR7 protein] (PMID 20827463)
